Relations of Homo sapiens ECHS1 in Comparative Toxicogenomics Database, through Pathway Commons
Pathway Commons computed the links between genes from records about chemicals. Many just mean that two genes share a chemical or a treatment in the cited papers.

ECHS1 controls production of acryloyl-CoA [PMID 25125611]; methacrylyl-CoA [PMID 9073515, 25125611].
ECHS1 has its expression controlled by FGF2 [PMID 37664457].
ECHS1 has its state changed by AQP7 [PMID 11972053, 32406909]; AQP9 [PMID 11972053, 19341753, 32406909]; AS3MT [PMID 28537708, 32406909]; CTSL [PMID 23968587, 32406909]; GSTO1 [PMID 16930657, 32406909]; PNP [PMID 12928150, 19248796, 32406909]; SLCO1B1 [PMID 16479312, 32406909].
ECHS1 is affected by (+)-catechin [PMID 24763279]; 5-fluorouracil [PMID 15152939]; 8-Br-cAMP [PMID 22079614]; Arsenic [PMID 25110733, 25304211]; Arsenic Trioxide [PMID 19364129, 25419056]; Bisphenol B [PMID 34186270]; GW 4064 [PMID 30611723]; GW 7647 [PMID 30611723]; Lactic Acid [PMID 30851411]; aflatoxin B1 [PMID 20106945]; aristolochic acid A [PMID 33212167]; arsenite(3-) [PMID 32406909]; atrazine [PMID 22378314]; benzo[a]pyrene [PMID 27901495, 32234424]; bisphenol A [PMID 30903817, 31601247, 32145629, 34186270, 37567409]; bisphenol F [PMID 34186270]; cadmium atom [PMID 35301059]; copper(II) oxide [PMID 25470785]; copper(II) sulfate [PMID 19549813]; cyclosporin A [PMID 20106945, 23830897, 25562108]; doxorubicin [PMID 29803840]; fenofibrate [PMID 24752549]; fulvestrant [PMID 31601247]; ivermectin [PMID 32959892]; lead(0) [PMID 19921347].
ECHS1 is affected by linalool [PMID 24752549]; methotrexate [PMID 17400583]; microcystin RR [PMID 19111056]; niclosamide [PMID 22576131]; oleic acid [PMID 30611723]; ouabain [PMID 17268060]; paracetamol [PMID 29067470]; ribonucleotide; sodium arsenite [PMID 34032870]; sunitinib [PMID 31533062]; triterpene [PMID 18422750]; valproic acid [PMID 15901671, 23179753, 29154799].
ECHS1 is in a complex with G3BP1.